Pathway: gluconeogenesis
Organism: Xenopus laevis (African clawed frog)

Class: Carbohydrate biosynthesis

Member: Triosephosphate isomerase, gene tpi1, UniProt Q7ZWN5, EC 5.3.1.1, 4.2.3.3
  dihydroxyacetone phosphate = methylglyoxal + phosphate [RHEA:17937]
  D-glyceraldehyde 3-phosphate <=> dihydroxyacetone phosphate [RHEA:18585]
  Location: Cytoplasm
  Function: Triosephosphate isomerase is an extremely efficient metabolic enzyme that catalyzes the interconversion between dihydroxyacetone phosphate (DHAP) and D-glyceraldehyde-3-phosphate (G3P) in glycolysis and gluconeogenesis.
  Function: It is also responsible for the non-negligible production of methylglyoxal a reactive cytotoxic side-product that modifies and can alter proteins, DNA and lipids.
  Evidence for the pathway: by sequence model
